GDP-alpha-D-mannose:alpha-D-mannopyranosyl-(1->3)-alpha-D-galactopyranosyl-diphospho-ditrans,octacis-undecaprenol 3-alpha-mannosyltransferase (configuration-retaining)
KEGG reaction R12741

[Equation]
GDP-D-mannose + alpha-D-Galactosyl-diphospho-ditrans,octacis-undecaprenol <=> GDP + G13159

[Enzymes]
- GDP-Man:alpha-D-Gal-diphosphoundecaprenol alpha-1,3-mannosyltransferase (EC 2.4.1.379)
